# 5-deoxyribulose 1-phosphate aldolase
EC 4.1.2.62
Class: Lyases > Carbon-carbon lyases > Aldehyde-lyases
Systematic name: 5-deoxy-D-ribulose 1-phosphate acetaldehyde-lyase (glycerone-phosphate-forming)
Also called: 5-(methylthio)ribulose-1-phosphate aldolase; ald2 (gene name)

[Reaction]
  (1) 5-deoxy-D-ribulose 1-phosphate = glycerone phosphate + acetaldehyde
  (2) S-methyl-5-thio-D-ribulose 1-phosphate = glycerone phosphate + (2-methylsulfanyl)acetaldehyde

[Reactions in KEGG]
  5-Deoxy-D-ribulose 1-phosphate <=> Glycerone phosphate + Acetaldehyde (R12612)
  S-Methyl-5-thio-D-ribulose 1-phosphate <=> Glycerone phosphate + (2-Methylthio)acetaldehyde (R12613)

[Substrates]
  5-deoxy-D-ribulose 1-phosphate; S-methyl-5-thio-D-ribulose 1-phosphate

[Products]
  glycerone phosphate; acetaldehyde; (2-methylsulfanyl)acetaldehyde

[Comment]
  The enzyme, originally characterized from the bacterium Rhodospirillum rubrum, is involved in degradation pathways for 5'-deoxyadenosine and S-methyl-5'-thioadenosine, which are formed from S-adenosyl-L-methionine (SAM, AdoMet) by radical SAM enzymes and other types of SAM-dependent enzymes, respectively. The enzyme requires a divalent metal cation, with Co2+ producing the highest activity.

[Orthologs]
  5-deoxyribulose 1-phosphate aldolase (ald2, K24269)

[History]
  EC 4.1.2.62 created 2020

[References]
  North JA et al. Microbial pathway for anaerobic 5'-methylthioadenosine metabolism coupled to ethylene formation. Proc Natl Acad Sci U S A 114:E10455-E10464 (2017) PMID:29133429
  North JA et al. A bifunctional salvage pathway for two distinct S-adenosylmethionine by-products  that is widespread in bacteria, including pathogenic Escherichia coli. Mol Microbiol 113:923-937 (2020) PMID:31950558
